Tiopronin
Homo sapiens, Comparative Toxicogenomics Database, MeSH D008625

Interactions in context:
- Tiopronin inhibits the reaction [chlorobenzene results in increased secretion of CCL2 protein] (PMID 19800902)
- Tiopronin inhibits the reaction [chlorobenzene results in increased expression of GSTP1 protein] (PMID 19800902)
- HLA-B gene polymorphism affects the susceptibility to Tiopronin (PMID 3084782)
- Tiopronin inhibits the reaction [chlorobenzene results in increased expression of HMOX1 protein] (PMID 19800902)
- Tiopronin inhibits the reaction [chlorobenzene results in increased expression of SOD1 protein] (PMID 19800902)

Effects on cell and tissue processes:
- Tiopronin results in increased apoptotic process, in Jurkat Cells (PMID 12517793)
- Tiopronin inhibits the reaction [plumbagin results in increased cell death], in Breast, Cell Line, Tumor (PMID 31276663)
- Tiopronin results in decreased cell population proliferation, in Jurkat Cells (PMID 12517793)
